MNXR179345: GLYCOLALD-DEHYDROG-RXN

Reaction: NADH (MNXM10) + glycolate (MNXM222) = glycolaldehyde (MNXM734590) + NAD(+) (MNXM8)
Not balanced or not checked.

The same reaction in each source database:
- ModelSEED rxn30685 (GLYCOLALD-DEHYDROG-RXN; reac_387): NAD + Glycolaldehyde = NADH + Glycolate
